Reaction: stercobilinogen (MNXM1369012) = urobilinogen (MNXM5986)
Not balanced or not checked.
Compounds:
- stercobilinogen (MNXM1369012; chebi:36479), C33H48N4O6, charge 0, SMILES CCC1C(=O)NC(CC2=C(C)C(CCC(=O)O)=C(CC3=C(CCC(=O)O)C(C)=C(CC4NC(=O)C(C)C4CC)N3)N2)C1C
- urobilinogen (MNXM5986; chebi:228218), C33H42N4O6, charge -2, SMILES CCC1=C(C)C(CC2=C(C)C(CCC(=O)[O-])=C(CC3=C(CCC(=O)[O-])C(C)=C(CC4NC(=O)C(C)=C4CC)N3)N2)NC1=O

The same reaction in each source database:
- KEGG: I-Urobilinogen + 4 H+ <=> L-Urobilinogen
- ModelSEED: 4 H+ + Urobilinogen = L-Urobilinogen

Names: R06257

Source identifiers: KEGG R06257, ModelSEED rxn04151
MetaNetX MNXR110091
